MNXR177263: RXN-8605.c

Reaction: diphosphate + nootkatene = (2E,6E)-farnesyl diphosphate
Not balanced or not checked.
Compounds:
- diphosphate (MNXM11; chebi:33019), HO7P2, charge -3, SMILES [H]OP(=O)([O-])OP(=O)([O-])[O-]
- nootkatene (MNXM19932; metacycM:CPD-8813), C15H22, charge 0, SMILES C=C(C)[C@@H]1CC=C2C=CC[C@@H](C)[C@]2(C)C1
- (2E,6E)-farnesyl diphosphate (MNXM1363833; chebi:175763), C15H25O7P2, charge -3, SMILES CC(C)=CCC/C(C)=C/CC/C(C)=C/COP(=O)([O-])OP(=O)([O-])[O-]
EC numbers: 4.2.3.-

The same reaction in each source database:
- ModelSEED rxn25032 (RXN-8605.c): Farnesyldiphosphate = PPi + 3 H+ + nootkatene
